Pathway: L-arginine biosynthesis
Organism: Koribacter versatilis (strain Ellin345)

Class: Amino-acid biosynthesis

Regulator: Arginine repressor, gene argR (Acid345_4162), UniProt Q1IIY8
  Location: Cytoplasm
  Function: Regulates arginine biosynthesis genes.

Sub-pathway: N(2)-acetyl-L-ornithine from L-glutamate
Step 2 of 4: Acetylglutamate kinase, gene argB (Acid345_4160), UniProt Q1IIZ0, EC 2.7.2.8
  N-acetyl-L-glutamate + ATP = N-acetyl-L-glutamyl 5-phosphate + ADP [RHEA:14629]
  Location: Cytoplasm
  Evidence for the pathway: by sequence model

Sub-pathway: carbamoyl phosphate from bicarbonate
Step 1 of 1: Carbamoyl phosphate synthase large chain, gene carB (Acid345_2197), UniProt Q1IPK2, EC 6.3.4.16, 6.3.5.5
  hydrogencarbonate + L-glutamine + 2 ATP + H2O = carbamoyl phosphate + L-glutamate + 2 ADP + phosphate + 2 H(+) [RHEA:18633]
  hydrogencarbonate + NH4(+) + 2 ATP = carbamoyl phosphate + 2 ADP + phosphate + 2 H(+) [RHEA:18029]
  Cofactors: Mg(2+), Mn(2+)
  Evidence for the pathway: by sequence model

Sub-pathway: L-arginine from L-ornithine and carbamoyl phosphate
Step 2 of 3: Argininosuccinate synthase, gene argG (Acid345_4158), UniProt Q1IIZ2, EC 6.3.4.5
  L-citrulline + L-aspartate + ATP = 2-(N(omega)-L-arginino)succinate + AMP + diphosphate + H(+) [RHEA:10932]
  Location: Cytoplasm
  Evidence for the pathway: by sequence model
Step 3 of 3: Argininosuccinate lyase, gene argH (Acid345_4157), UniProt Q1IIZ3, EC 4.3.2.1
  2-(N(omega)-L-arginino)succinate = fumarate + L-arginine [RHEA:24020]
  Location: Cytoplasm
  Evidence for the pathway: by sequence model
